# HCRTR2
Organism: Homo sapiens
Protein name: Orexin receptor type 2

Ligands in cell-cell communication lists:
- HCRT (Hypocretin neuropeptide precursor): listed by Baccin 2019 (via LIANA), CellChatDB (via LIANA), CellChatDB v2, CellPhoneDB (via LIANA), CellPhoneDB v5, CellTalkDB, Cellinker (via LIANA), ConnectomeDB2025, EMBRACE (via LIANA), Guide to Pharmacology (via LIANA), HPMR (via LIANA), LIANA consensus, LRdb, NicheNet v1, NicheNet v2, OmniPath ligrecextra, Pavlicev 2017, Qiao 2014, Ramilowski 2015, connectomeDB2020, iTALK; HCRT signalling; secreted signaling; KEGG: hsa04080; Signaling by Orexin; ligand-receptor; secreted ligand; literature supported; stimulation; PMID 9491897, 12702704, 11162621, 12208495, 18599270, 33547286, 10498827, 12606634, 26582739, 12890892, 27237973
- (-)-Morphine: listed by MetaLinksDB; metabolite binding; score 382
- 2-Arachidonyl Glycerol ether: listed by MetaLinksDB; metabolite binding; score 205
- AGT (Angiotensinogen): listed by NicheNet v1; predicted
- ANXA1 (Annexin A1): listed by NicheNet v1; predicted
- APP (Amyloid-beta precursor protein): listed by NicheNet v1; predicted
- AVP (Vasopressin-neurophysin 2-copeptin): listed by NicheNet v1; predicted
- Acetaldehyde: listed by MetaLinksDB; metabolite binding; score 322
- Acetylcholine: listed by MetaLinksDB; metabolite activation; score 921
- Adenosine: listed by MetaLinksDB; metabolite binding; score 299
- Alfentanil: listed by MetaLinksDB; metabolite binding; score 273
- Amitriptyline: listed by MetaLinksDB; metabolite binding; score 286
- Amoxapine: listed by MetaLinksDB; metabolite binding; score 214
- Amphetamine: listed by MetaLinksDB; metabolite binding; score 343
- Anandamide: listed by MetaLinksDB; metabolite binding; score 211
- CCK (Cholecystokinin): listed by NicheNet v1; predicted
- CD200 (OX-2 membrane glycoprotein): listed by NicheNet v1; predicted
- Carvedilol: listed by MetaLinksDB; metabolite binding; score 274
- Chlorpromazine: listed by MetaLinksDB; metabolite binding; score 267
- Ciprofloxacin: listed by MetaLinksDB; metabolite binding; score 282
- Clenbuterol: listed by MetaLinksDB; metabolite binding; score 276
- Cyclohexylamine: listed by MetaLinksDB; metabolite binding; score 307
- D-Mannose: listed by MetaLinksDB; metabolite binding; score 322
- Desipramine: listed by MetaLinksDB; metabolite binding; score 280
- Dopamine: listed by MetaLinksDB; metabolite binding; score 334
- EDN1 (Endothelin-1): listed by NicheNet v1; predicted
- EDN2 (Endothelin-2): listed by NicheNet v1; predicted
- EDN3 (Endothelin-3): listed by NicheNet v1; predicted
- F2 (Prothrombin): listed by NicheNet v1; predicted
- GAST (Gastrin): listed by NicheNet v1; predicted
- GCG (Pro-glucagon): listed by NicheNet v1; predicted
- GHRL (Appetite-regulating hormone): listed by NicheNet v1; predicted
- GNRH1 (Progonadoliberin-1): listed by NicheNet v1; predicted
- GRP (Gastrin-releasing peptide): listed by NicheNet v1; predicted
- Glycine: listed by MetaLinksDB; metabolite binding; score 283
- Histamine: listed by MetaLinksDB; metabolite binding; score 935; metabolite activation
- KISS1 (Metastasis-suppressor KiSS-1): listed by NicheNet v1; predicted
- KNG1 (Kininogen-1): listed by NicheNet v1; predicted
- NMB (Neuromedin-B): listed by NicheNet v1; predicted
- NMS (Neuromedin-S): listed by NicheNet v1; predicted
- NMU (Neuromedin-U): listed by NicheNet v1; predicted
- NPFF (Pro-FMRFamide-related neuropeptide FF): listed by NicheNet v1; predicted
- NPS (Neuropeptide S): listed by NicheNet v1; predicted
- NTS (Neurotensin/neuromedin N): listed by NicheNet v1; predicted
- Norepinephrine: listed by MetaLinksDB; metabolite binding; score 922
- Nortriptyline: listed by MetaLinksDB; metabolite binding; score 286
- OXT (Oxytocin-neurophysin 1 proprotein): listed by NicheNet v1; predicted
- Oxymetazoline: listed by MetaLinksDB; metabolite binding; score 270
- PA(16:0/16:0): listed by MetaLinksDB; metabolite binding; score 322
- PE(16:0/16:0): listed by MetaLinksDB; metabolite binding; score 322
- PMCH (Pro-MCH): listed by NicheNet v1; predicted
- PROK1 (Prokineticin-1): listed by NicheNet v1; predicted
- PROK2 (Prokineticin-2): listed by NicheNet v1; predicted
- Palmitic acid: listed by MetaLinksDB; metabolite binding; score 945; metabolite activation
- Polyoxyethylene 40 monostearate: listed by MetaLinksDB; metabolite binding; score 287
- Prazosin: listed by MetaLinksDB; metabolite binding; score 419
- Prostaglandin E1: listed by MetaLinksDB; metabolite binding; score 271
- Prostaglandin E2: listed by MetaLinksDB; metabolite binding; score 928
- QRFP (Orexigenic neuropeptide QRFP): listed by NicheNet v1; predicted
- Retinal: listed by MetaLinksDB; metabolite binding; score 322
- SAA1 (Serum amyloid A-1 protein): listed by NicheNet v1; predicted
- Serotonin: listed by MetaLinksDB; metabolite binding; score 928
- TAC1 (Protachykinin-1): listed by NicheNet v1; predicted
- TAC3 (Tachykinin-3): listed by NicheNet v1; predicted
- TRH (Pro-thyrotropin-releasing hormone): listed by NicheNet v1; predicted
- Tamsulosin: listed by MetaLinksDB; metabolite binding; score 325
- Thioproperazine: listed by MetaLinksDB; metabolite binding; score 275
- Thromboxane A2: listed by MetaLinksDB; metabolite inhibition; score 921
- Thymidine: listed by MetaLinksDB; metabolite binding; score 205
- Trazodone: listed by MetaLinksDB; metabolite binding; score 279
- Trehalose: listed by MetaLinksDB; metabolite binding; score 322
- UTS2 (Urotensin-2): listed by NicheNet v1; predicted
- UTS2B (Urotensin-2B): listed by NicheNet v1; predicted
- Uridine 5'-diphosphate: listed by MetaLinksDB; metabolite binding; score 917
- Valsartan: listed by MetaLinksDB; metabolite binding; score 417; metabolite activation
- XCL1 (Lymphotactin): listed by NicheNet v1; predicted
- XCL2 (Cytokine SCM-1 beta): listed by NicheNet v1; predicted
- beta-Ionone: listed by MetaLinksDB; metabolite binding; score 322